ModelSEED biochemistry: EC 1.A.1

3 reactions.

rxn05206 | TRANS-RXN-187.ce | K+ [outside] <=> K+ [inside] | EC 1.A.1.-.-; MetaCyc TRANS-RXN-185, TRANS-RXN-186, TRANS-RXN-187, TRANS-RXN-190; BiGG Ktex; Rhea 29463, 29464, 29465, 29466; also called Potassium uptake; TRANS-RXN-186.cp; potassium transport via diffusion; potassium transport via voltage-gated ion channel
rxn08771 | potassium transport via diffusion (extracellular to periplasm) | K+ [inside] <=> K+ [outside] | EC 1.A.1.-.-; MetaCyc TRANS-RXN-185, TRANS-RXN-186, TRANS-RXN-187, TRANS-RXN-190; BiGG Ktex; Rhea 29463, 29464, 29465, 29466; also called Potassium uptake; TRANS-RXN-186.cp; TRANS-RXN-187.ce; potassium transport via diffusion; obsolete duplicate of rxn05206, rxn27350
rxn27350 | TRANS-RXN-186.cp | K+ [outside] <=> K+ [inside] | EC 1.A.1.-.-; MetaCyc TRANS-RXN-185, TRANS-RXN-186, TRANS-RXN-187, TRANS-RXN-190; BiGG Ktex; Rhea 29463, 29464, 29465, 29466; also called Potassium uptake; TRANS-RXN-187.ce; potassium transport via diffusion; potassium transport via voltage-gated ion channel; obsolete duplicate of rxn05206, rxn08771